SEC23B (SEC23 homolog B, COPII component)
Homo sapiens, PhosphoSitePlus regulatory sites

Protein type: Vesicle
UniProt: Q15437

Modified sites with a known effect (1):
- S186 phosphorylation: SCEGISKsYVFRGTK | domain Sec23_trunk | function: protein stabilization; intracellular localization; protein conformation | process: autophagy, induced | protein binding: SEC16A (induced); SEC24B (induced); SEC24A (induced); SEC31A (induced); SEC13 (induced); FBXW5 (disrupted) | note: Heterodimerization | PMID 30596474
